Drug: Dalbavancin (USAN/INN)
KEGG drug D03640
Also called: Zeven (TN); Dalvance (TN)

## Properties
  Formula: C88H100Cl2N10O28
  Exact mass: 1814.6086
  Mol weight: 1816.69

## Efficacy
  Antibacterial, Cell wall biosynthesis inhibitor

## Targets
  peptidoglycan (D-Ala-D-Ala)

## Pathways of the targets
  Peptidoglycan biosynthesis (ko00550)

## Class
  Antibacterial
  DG01580  Glycopeptide antibiotic

## Classification
  Anatomical Therapeutic Chemical (ATC) classification > J ANTIINFECTIVES FOR SYSTEMIC USE > J01 ANTIBACTERIALS FOR SYSTEMIC USE > J01X OTHER ANTIBACTERIALS > J01XA Glycopeptide antibacterials > J01XA04 Dalbavancin
  USP drug classification > Antibacterials > Antibacterials, Other > Dalbavancin
  Drug groups > Antibacterial > DG01580  Glycopeptide antibiotic
  Drug classes > Antibacterial > DG01580  Glycopeptide antibiotic
  Antimicrobials > Antibacterials > Cell wall biosynthesis inhibitor, other > Glycopeptide
  Antimicrobials abbreviations > Antibacterials > Cell wall biosynthesis inhibitor, other > Glycopeptide
  New drug approvals in the USA [br08319.html] > New molecular entities and new therapeutic biological products
  New drug approvals in Europe [br08329.html] > European public assessment reports (EPAR) authorised medicine
  New drug approvals in the USA, Europe and Japan [br08328.html] > Approval dates by FDA, EMA and PMDA

## Comment
  ATC code: J01XA04

## Cross-references
  CAS: 171500-79-1
  PubChem: 47205876
  LigandBox: D03640
